# Retinoid X receptor-α
Class: nuclear hormone receptor
Family: 2B. Retinoid X receptors
Genes: human RXRA; mouse Rxra; rat Rxra

Ligands:
- Endogenous: alitretinoin (agonist; pIC50 7.1-8.2; human; PMID 8380496, 7791761, 1310260, 8837780, 1309942, 1312497)
- Endogenous: docosahexaenoic acid (agonist; mouse; PMID 10529898, 11690641)
- Approved drug: bexarotene (agonist, family selective; pIC50 7.4; human; PMID 10637371, 10052980, 8071941)
- Approved drug: sulindac (antagonist; pIC50 4.1; human; PMID 20541701)
- AGN194204 (agonist; pIC50 9.4; human; PMID 11428923)
- CD3254 (agonist, selective; pIC50 8.5; PMID 11805839)
- LG100268 (agonist; pIC50 8.5; human; PMID 10637371, 8837780, 8308867)
- SR11237 (agonist; pEC50 7.5; unknown; PMID 1335166)
- [3H]9-cis-retinoic acid (agonist, full agonist; pKd 7.8; mouse; PMID 8380496)
- compound 28 [Heitel et al., 2019] (agonist; pKd 7.0; human; PMID 30783504)
- compound 28 [Heitel et al., 2019] (agonist; pEC50 6.6; human; PMID 30783504)
- fluorobexarotene (agonist, non-selective; pEC50 7.4; human; PMID 19791803)
- fluorobexarotene (agonist, non-selective; pKi 7.9; human; PMID 19791803)
- methoprene acid (agonist; pIC50 5.7; human; PMID 7597096)
- phytanic acid (agonist; mouse; PMID 11690641, 8617282)
- HX 531 (antagonist; pIC50 6.1; human; PMID 17651969)
- K-80003 (antagonist; pIC50 5.6; human; PMID 20541701)
- LG100754 (antagonist; pIC50 8.5; human; PMID 11463859)
- PA451 (antagonist; human; PMID 12139443)
- PA452 (antagonist; pA2 7.1; human; PMID 24900278)
- UVI3003 (antagonist; mouse; PMID 15528208)